Possible Homo sapiens genes, matched automatically to the figure's text: EDN1, NOS2, ISYNA1, IL6, PIK3CA, PIK3CB, PIK3CD, PIK3CG, PIK3R3, PIK3R4, PIK3R5, PIK3R6, PIK3R1, PIK3R2, BAX, BCL2, AKT1, AKT2, AKT3, NFKB1

Caption: The activation of PI3K gives rise to the Akt phosphorylation, pAkt activates the transformation and decomposition of IP, which breaks down the binding with NF-κB, appears as the lower expression of IκB-α, and NF-κB is more activated and transferred into the nucleus, and increases the expression of IL-6, IL-1β, and iNOS and upregulation of Bax/Bcl-2 ratio. Eventually, ET-1 promotes the proliferation and migration of MOVAS. Mice were given GXP tablets (2.43 g/kg·bid for 3 days) 1 h after intragastric administration on the 4th day, and under ether inhalation anesthesia, blood was taken from the abdominal aorta to obtain medicated serum. GXP may inhibit the proliferation and migration of MOVAS by inhibiting the overactivated PI3K/Akt/NF-κB pathway.
Paper: Guanxinping Tablets Inhibit ET-1-Induced Proliferation and Migration of MOVAS by Suppressing Activated PI3K/Akt/NF-κB Signaling Cascade. Ying-Ying Wu, et al. Evid Based Complement Alternat Med. 2022;2022:9485463. PMC9173997, F7
Pathway figure: Guanxinping Tablets Inhibit ET-1-Induced Proliferation and Migration of MOVAS by Suppressing Activated PI3K/Akt/NFKB Signaling Cascade
